Plant Preparations
Oryctolagus cuniculus, Comparative Toxicogenomics Database, MeSH D028321

Plant Preparations results in decreased expression of protein:
- A1BG, CFB, CFH, CFI, CP, F2, FETUB, HP, HPX, KNG1, LGALS3BP, SERPINA3, SERPINC1, SERPIND1, TF (PMID 28284660)

Plant Preparations results in increased expression of protein:
- ATP5F1B, C5, EEF1A2, GC, GSN, HBB2, KRT10, KRT2, RPS5, THBS4 (PMID 28284660)

Effects on cell and tissue processes:
- Plant Preparations results in decreased alpha-mannosidase activity, in Serum (PMID 28284660)
